PIAS1: innate immunity interactions
Curated in InnateDB. Organism: Homo sapiens.

- CEBPE interacts with PIAS1 (physical association). two hybrid, PMID 15588942; anti tag coimmunoprecipitation, epithelial cell, embryonic kidney cell line, PMID 15588942; affinity chromatography technology, PMID 15588942
- Complex of 6 interactors (physical interaction; SUMO1 as enzyme, AR as enzyme target, SAE1 as enzyme, UBA2 as enzyme, UBE2I as enzyme, PIAS1 as enzyme). sumoylation reaction, PMID 12764129
- MBD1 interacts with PIAS1 (physical association). anti bait coimmunoprecipitation, PMID 17066076; two hybrid, PMID 17066076; anti bait coimmunoprecipitation, epithelial cell, colorectal cancer cell line, PMID 19074829; affinity chromatography technology, PMID 19074829; pull down, PMID 17066076
- Methylation reaction involving PIAS1 and Carm1 (methylation reaction; Carm1 as enzyme, PIAS1 as enzyme target). enzymatic study, PMID 19136629
- Methylation reaction involving PIAS1 and PRMT1 (methylation reaction; PRMT1 as enzyme, PIAS1 as enzyme target). enzymatic study, PMID 19136629
- Methylation reaction involving PIAS1 and PRMT6 (methylation reaction; PRMT6 as enzyme, PIAS1 as enzyme target). enzymatic study, PMID 19136629
- PIAS1 interacts with CXCL10 (physical association; CXCL10 dna). chromatin immunoprecipitation assays, epithelial cell, cervical cancer cell line, PMID 19136629
- PIAS1 interacts with CXCL9 (physical association; CXCL9 dna). chromatin immunoprecipitation assays, epithelial cell, cervical cancer cell line, PMID 19136629
- PIAS1 interacts with LYL1 (physical association; PIAS1 dna). chromatin immunoprecipitation array, lymphocyte, chronic myeloid leukemia cell line, PMID 18160048
- PIAS1 interacts with PRMT1 (physical association). pull down, embryonic kidney cell line, PMID 19136629; anti bait coimmunoprecipitation, epithelial cell, cervical cancer cell line, PMID 19136629; affinity chromatography technology, PMID 19136629
- PIAS1 physically interacts with Mx1 (physical interaction). two hybrid, PMID 11716541
- STAT1 interacts with PIAS1 (physical association). anti bait coimmunoprecipitation, epithelial cell, cervical cancer cell line, PMID 19136629; affinity chromatography technology, PMID 17371985; affinity chromatography technology, PMID 11257227; affinity chromatography technology, PMID 19136629; affinity chromatography technology, PMID 9724754; affinity chromatography technology, PMID 12171910; affinity chromatography technology, PMID 18566411; proximity ligation assay, PMID 25241761
- STAT1 physically interacts with PIAS1 (physical interaction). coimmunoprecipitation, B cell, plasmacytoma cell line, PMID 12171910; two hybrid, PMID 10805787; pull down, PMID 10805787